Pathway: methylglyoxal degradation
Organism: Stenotrophomonas maltophilia (strain R551-3)

Class: Secondary metabolite metabolism

Sub-pathway: (R)-lactate from methylglyoxal
Step 2 of 2: Hydroxyacylglutathione hydrolase, gene gloB (Smal_0842), UniProt B4SLN7, EC 3.1.2.6
  an S-(2-hydroxyacyl)glutathione + H2O = a 2-hydroxy carboxylate + glutathione + H(+) [RHEA:21864]
  Cofactors: Zn(2+)
  Evidence for the pathway: by sequence model
